Slc26a3 (MGI:MGI:107181)
Organism: Mus musculus
Type: Gene Ontology causal activity model

Annotated activities:
- Slc26a3 has chloride:bicarbonate antiporter activity [PMID 10428871]
Other statements:
- Slc26a3 (located in plasma membrane) [PMID 10428871]